Biosynthesis of prodigiosin in Pseudoalteromonas rubra

Organism: Pseudoalteromonas rubra (NCBI taxon 43658)
Biosynthetic class: PKS
Locus: CP045429.1, positions 3210799-3231052. Evidence linking the locus to the compound: Knock-out studies
Annotation: completeness unknown, quality questionable.

Compounds
- prodigiosin: C20H25N3O, 323.1998 Da; class Proline-derived; SMILES CCCCCC1=C\C(=C\C2=C(OC)C=C(N2)C2=CC=CN2)N=C1C; bioactivity: pigment, antibacterial, anti-Gram-negative, anti-Gram-positive; structure evidence: Mass spectrometry [doi:10.1128/spectrum.01171-21]

Genes, in cluster order
- CWC22_013905 (QPB84026.1): acyl-CoA dehydrogenase. predicted role: biosynthetic, additional; domains Acyl-CoA_dh_N, Acyl-CoA_dh_M, Acyl-CoA_dh_1
- CWC22_013910 (QPB84027.1): NAD(P)-binding protein
- CWC22_013915 (QPB84028.1): phosphoenolpyruvate synthase. predicted role: biosynthetic; domains PPDK_N
- CWC22_013920 (QPB84029.1): biosynthesis protein PigD
- CWC22_013925 (QPB84030.1): aminotransferase class III-fold pyridoxal phosphate-dependent enzyme. predicted role: biosynthetic, additional; domain order Aminotran_3
- CWC22_013930 (QPB84031.1): SAM-dependent methyltransferase. predicted role: biosynthetic, additional
- CWC22_013935 (QPB84032.1): acyl carrier protein. predicted role: biosynthetic; domains PP-binding
- CWC22_013940 (QPB84033.1): aminotransferase class I/II-fold pyridoxal phosphate-dependent enzyme. predicted role: biosynthetic; domain order PP-binding - Aminotran_1_2
- CWC22_013945 (QPB84034.1): AMP-binding protein. predicted role: biosynthetic; domain order AMP-binding
- CWC22_013950 (QPB84035.1): 3-ketoacyl-ACP synthase. predicted role: biosynthetic; domain order PKS_KS(Hybrid-KS)
- CWC22_013955 (QPB84036.1): RedY
- CWC22_013960 (QPB84037.1): 4'-phosphopantetheinyl transferase superfamily protein. predicted role: biosynthetic, additional
- CWC22_013965 (QPB84038.1): prodigiosin biosynthesis protein PigM

References: PMID 34724731, doi:10.1128/spectrum.01171-21